MNXR200130: phospholipase A2

Reaction: (5Z,8Z,11Z,14Z)-eicosatetraenoate + PG(20:4(5Z,8Z,11Z,14Z)/0:0) = 1,2-di-(5Z,8Z,11Z,14Z-eicosatetraenoyl)-sn-glycero-3-phospho-(1'-sn-glycerol) + H2O
Mass and charge balanced.
Compounds:
- (5Z,8Z,11Z,14Z)-eicosatetraenoate (MNXM1107770; chebi:32395), C20H31O2, charge -1, SMILES CCCCC/C=C\C/C=C\C/C=C\C/C=C\CCCC(=O)[O-]
- PG(20:4(5Z,8Z,11Z,14Z)/0:0) (MNXM74236; chebi:187564), C26H45O9P, charge 0, SMILES CCCCC/C=C\C/C=C\C/C=C\C/C=C\CCCC(=O)OC[C@@H](O)COP(=O)(O)OC[C@@H](O)CO
- 1,2-di-(5Z,8Z,11Z,14Z-eicosatetraenoyl)-sn-glycero-3-phospho-(1'-sn-glycerol) (MNXM74260; slm:000041273), C46H74O10P, charge -1, SMILES CCCCC/C=C\C/C=C\C/C=C\C/C=C\CCCC(=O)OC[C@H](COP(=O)([O-])OC[C@@H](O)CO)OC(=O)CCC/C=C\C/C=C\C/C=C\C/C=C\CCCCC
- H2O (WATER; mnx:WATER), H2O, charge 0, SMILES [H]O[H]
EC numbers: 3.1.1.4 (phospholipase A2)

The same reaction in each source database:
- MetaCyc RXN-23570: PG(20:4/20:4) + H2O => 1-arachidonyl-sn-glycero-3-phospho-(1'-sn-glycerol) + arachidonate + H+
